Devazepide
Mus musculus, Comparative Toxicogenomics Database, MeSH D020109

Interactions in context:
- Devazepide promotes the reaction [CCK protein alternative form inhibits the reaction [Methamphetamine results in increased secretion of IL6 protein]] (PMID 32916201)
- Devazepide promotes the reaction [CCK protein alternative form inhibits the reaction [Methamphetamine results in increased secretion of TNF protein]] (PMID 32916201)
